Left side:
- (15S)-hydroperoxy-(5Z,8Z,11Z,13E)-eicosatetraenoate [15(S)-HPETE(1−)]: CHEBI:57446; formula C20H31O4, charge -1; SMILES CCCCC[C@@H](/C=C/C=C\C/C=C\C/C=C\CCCC(=O)[O-])OO
- AH2 [hydrogen donor]: CHEBI:17499; formula H2R, charge 0; SMILES [H]*[H]
Right side:
- (15S)-hydroxy-(5Z,8Z,11Z,13E)-eicosatetraenoate [15(S)-HETE(1−)]: CHEBI:57409; formula C20H31O3, charge -1; SMILES CCCCC[C@H](O)/C=C/C=C\C/C=C\C/C=C\CCCC(=O)[O-]
- A [hydrogen acceptor]: CHEBI:13193; formula R, charge 0; SMILES *
- H2O [water]: CHEBI:15377; formula H2O, charge 0; SMILES O
Reaction SMILES (left to right): CCCCC[C@@H](/C=C/C=C\C/C=C\C/C=C\CCCC(=O)[O-])OO.[H]*[H]>>CCCCC[C@H](O)/C=C/C=C\C/C=C\C/C=C\CCCC(=O)[O-].*.[H]O[H]
Status: approved, chemically balanced.

Enzymes curated in Swiss-Prot (20 proteins, 12 organisms):
- Homo sapiens (Human): TBXAS1, Thromboxane-A synthase (P24557; physiological direction left-to-right; experimental; PMID:17459323); PTGS2, Prostaglandin G/H synthase 2 (P35354; physiological direction left-to-right; experimental; PMID:9261177); PTGIS, Prostacyclin synthase (Q16647; physiological direction left-to-right; experimental; PMID:17459323)
- Bos taurus (Bovine): PTGS2, Prostaglandin G/H synthase 2 (O62698; physiological direction left-to-right; by similarity); PTGIS, Prostacyclin synthase (Q29626; by similarity); TBXAS1, Thromboxane-A synthase (Q2KIG5; physiological direction left-to-right; by similarity)
- Cavia porcellus (Guinea pig): PTGS2, Prostaglandin G/H synthase 2 (P70682; physiological direction left-to-right; by similarity)
- Danio rerio (Zebrafish) (Brachydanio rerio): ptgis, Prostacyclin synthase (F1RE08; by similarity)
- Equus caballus (Horse): PTGS2, Prostaglandin G/H synthase 2 (O19183; physiological direction left-to-right; by similarity)
- Macaca fascicularis (Crab-eating macaque) (Cynomolgus monkey): TBXAS1, Thromboxane-A synthase (Q2PG45; physiological direction left-to-right; by similarity)
- Mus musculus (Mouse): Ptgis, Prostacyclin synthase (O35074; by similarity); Tbxas1, Thromboxane-A synthase (P36423; physiological direction left-to-right; by similarity); Ptgs2, Prostaglandin G/H synthase 2 (Q05769; physiological direction left-to-right; by similarity)
- Neogale vison (American mink) (Mustela vison): PTGS2, Prostaglandin G/H synthase 2 (O62725; physiological direction left-to-right; by similarity)
- Oryctolagus cuniculus (Rabbit): PTGS2, Prostaglandin G/H synthase 2 (O02768; physiological direction left-to-right; by similarity)
- Ovis aries (Sheep): PTGS2, Prostaglandin G/H synthase 2 (P79208; physiological direction left-to-right; by similarity)
- Rattus norvegicus (Rat): Ptgs2, Prostaglandin G/H synthase 2 (P35355; physiological direction left-to-right; by similarity); Tbxas1, Thromboxane-A synthase (P49430; physiological direction left-to-right; by similarity); Ptgis, Prostacyclin synthase (Q62969; by similarity)
- Sus scrofa (Pig): TBXAS1, Thromboxane-A synthase (P47787; physiological direction left-to-right; by similarity)

Literature: PMID:17459323, PMID:9261177, PMID:17403665

These participants make up RHEA:48856: (15S)-hydroperoxy-(5Z,8Z,11Z,13E)-eicosatetraenoate + AH2 = (15S)-hydroxy-(5Z,8Z,11Z,13E)-eicosatetraenoate + A + H2O
